Pathway figure: Pathways that mediate the effects of NANOG on COL3 expression by senescent cells
Paper: Restoring extracellular matrix synthesis in senescent stem cells. Na Rong, et al. FASEB J. 2019 Oct;33(10):10954-10965. PMC6766659, F6
Text mining of the figure suggests these Homo sapiens genes: SMAD2, SMAD3, SMAD7, SMAD6, SMAD4, NANOG, COL3A1

Caption: Schematic representation of the pathways that mediate the effects of NANOG on COL3 expression by senescent cells. NANOG restored COL3 expression by reactivating the TGF-β pathway through transcriptional control of several genes in that pathway. Also, NANOG directly bound to SMAD2/3 promoter and phosphorylated protein, which might further activate the TGF-β pathway and contribute to restoration of COL3 expression.
